Organism: Homo sapiens
Source: CORUM
Cell line: human H4 neuroglioma cell line 32-6
Purification: coimmunoprecipitation; western blot
Reference: PMID 14527950

Subunits (2):
- APBB2 (amyloid beta precursor protein binding family B member 2): Amyloid beta precursor protein binding family B member 2
- APP (amyloid beta precursor protein): Amyloid-beta precursor protein

Complex: APBB2-APP complex
All APP CTFs have the FE65L1/APBB2 binding site, and binding of FE65L1 to APP is required for both increased gamma-secretase processing of C83 and Abeta40 generation. FE65L1 was detected in ER, Golgi, and early endosome membranes (PMID: 14527950).
Synonyms: APP-FE65L1 complex
Functions: amyloid-beta binding; protein processing; endoplasmic reticulum localization; Golgi localization; regulation of amyloid-beta formation; protein localization to early endosome
Disease: APP is involved in Alzheimer's disease.
Drugs: Aducanumab reduced brain amyloid-beta plaques in a time- and dose-dependent manner and a slowed decline in cognition in the high-dose treated group. It has been the first drug targeting the AD pathologic hallmark and has effectively reduced the clinical progression of the disease, however, was only effective in the mild or early stages of AD (PMID: 36775284). Lecanemab (Leqembi) did not slow cognitive decline in APOE4 carriers; rather, it enhanced the decline in study participants with 2 APOE4 genes (PMID: 37676096).
